A compound

[Properties]
Formula: C16H25N5O16P2
Exact mass: 605.0772
Mol weight: 605.34

[Reactions]
this compound + H2O <=> GDP + D-Glucose (R00337, EC 3.2.1.42)
GTP + D-Glucose 1-phosphate <=> Diphosphate + this compound (R00954, EC 2.7.7.34)
this compound + H2O <=> GMP + D-Glucose 1-phosphate (R01233, EC 3.6.1.-)
this compound + D-Glucose 6-phosphate <=> GDP + alpha,alpha'-Trehalose 6-phosphate (R02168, EC 2.4.1.36)
GDP + Cellulose <=> this compound + Cellulose (R02890, EC 2.4.1.29)
this compound + Orthophosphate <=> D-Glucose 1-phosphate + GDP (R09752, EC 2.7.7.78)
this compound + D-Mannose 1-phosphate <=> D-Glucose 1-phosphate + GDP-mannose (R12607, EC 2.7.7.69)

[Pathways]
Starch and sucrose metabolism (map00500)
Amino sugar and nucleotide sugar metabolism (map00520)
Metabolic pathways (map01100)
Biosynthesis of nucleotide sugars (map01250)

[Classification]
Nucleotide sugars [br08020.html] > Monosaccharides vs nucleotides

This compound is GDP-glucose.
KEGG compound C00394
Also called: GDP-D-glucose; GDP-alpha-D-glucose

[Comment]
Same as: G11108

[Cross-references]
PubChem: 3684
ChEBI: 17383 29062 62254
PDB-CCD: GDG[PDBj]
J-GLOBAL: J631.154G
